TYMS (Homo sapiens): relations recorded in Recon X
These relations were computed from reaction records, so a cited paper may support only one of the underlying steps.

TYMS catalyses a step that follows the step catalysed by DCTD [PMID 2243092, 2656695, 7642519, 7685356, 8448179, 11278511 and 1 more]; DTYMK [PMID 2243092, 14967037]; HSD17B4 [PMID 1119805, 2243092, 2383427, 14967037]; MTHFD1 [PMID 2243092, 2786332, 14967037]; MTHFD2L [PMID 2243092, 2786332, 14967037]; SHMT1 [PMID 2243092, 2656695, 8505317, 8611185, 9038835, 14967037]; TK1 [PMID 2243092, 2656695, 9342341, 12535661, 14967037, 15611477]; TK2 [PMID 2243092, 2656695, 9342341, 9989599, 12535661, 14967037].
TYMS catalyses a step that precedes the step catalysed by DHFR [PMID 2243092, 2656695, 6323448, 6504041, 14967037]; DTYMK [PMID 2243092, 2656695, 8024690, 14967037]; FPGS [PMID 2243092, 10777604, 14967037]; NT5C [PMID 2243092, 4291247, 14967037]; RRM1 [PMID 1631094, 2243092, 6882460, 14967037, 15153070]; RRM2 [PMID 1631094, 2243092, 6882460, 14967037, 15153070]; RRM2B [PMID 1631094, 2243092, 6882460, 14967037, 15153070].
TYMS controls consumption of (6R)-5,10-methylenetetrahydrofolate(2-) [PMID 2243092, 14967037]; dUMP(2-) [PMID 2243092, 2656695, 11278511, 14967037].
TYMS controls production of dTMP [PMID 2243092, 14967037]; dihydrofolate(2-) [PMID 2243092, 2656695, 11278511, 14967037].